# two-component system, sensor histidine kinase GlnK
KEGG ortholog K07717
Symbol: glnK
EC: 2.7.13.3

Pathways
  Two-component system (map02020)

Functional classification
  KEGG Orthology (KO) > Brite Hierarchies > Protein families: metabolism > Protein kinases
  KEGG Orthology (KO) > Brite Hierarchies > Protein families: signaling and cellular processes > Two-component system
  Enzymes > 2. Transferases > 2.7  Transferring phosphorus-containing groups > 2.7.13  Protein-histidine kinases > 2.7.13.3  histidine kinase
  Protein kinases > Histidine kinases > Other
  Two-component system > Other families > GlnK-GlnL (glutamine utilization)

Genes in model organisms
  Bacillus subtilis subsp. subtilis 168: glnJ

Cross-references
  COG: COG0642
  GO: 0000155

References
  Satomura T et al. Enhancement of glutamine utilization in Bacillus subtilis through the GlnK-GlnL two-component regulatory system. J Bacteriol 187:4813-21 (2005) PMID:15995196 [Bacillus]
